xibenolol
Canis lupus familiaris, Comparative Toxicogenomics Database, MeSH C006027

Interactions in context:
- xibenolol inhibits the reaction [Isoproterenol results in increased activity of REN protein] (PMID 6103674)

Effects on cell and tissue processes:
- xibenolol inhibits the reaction [Isoproterenol results in decreased regulation of blood pressure], in Blood Vessels (PMID 6103674)
- xibenolol inhibits the reaction [Isoproterenol results in increased regulation of heart rate], in Heart (PMID 6103674)
